Organism: Mammalia
Source: CORUM 5.0

Subunits:
- Flt1
- Kdr
- PGF
- VEGFA

Complex: Flt1-Kdr-PGF-VEGFA complex